Reaction: 8-methoxyfuranocoumarin (MNXM489622) = 5-hydroxyxanthotoxin (MNXM5557)
Not balanced or not checked.
Compounds:
- 8-methoxyfuranocoumarin (MNXM489622; seedM:cpd28678)
- 5-hydroxyxanthotoxin (MNXM5557; chebi:78326), C12H7O5, charge -1, SMILES COC1=C2OC(=O)C=CC2=C([O-])C2=C1OC=C2

The same reaction in each source database:
- ModelSEED: 8-methoxyfuranocoumarin = 5-Hydroxyxanthotoxin

Names: RXN-9326.c

Source identifiers: ModelSEED rxn28480
MetaNetX MNXR178341
